stac3 (ZFIN:ZDB-GENE-040801-248)
GO-CAM causal activity model. Organism: Danio rerio.

Annotated activities:
- stac3 acts causally upstream of or within T-tubule organization [mutant phenotype: PMID 28003463]
- stac3 acts causally upstream of or within skeletal muscle tissue development [mutant phenotype: PMID 23076145]
- stac3 acts causally upstream of or within skeletal muscle contraction [mutant phenotype: PMID 23736855]
- stac3 acts causally upstream of or within regulation of release of sequestered calcium ion into cytosol by sarcoplasmic reticulum [mutant phenotype: PMID 28003463]
- stac3 has protein binding; input cacnb1 [physical interaction: PMID 23736855]
- stac3 has protein binding; input cacna2d1a [physical interaction: PMID 23736855]
- stac3 has protein binding; input ryr3 [physical interaction: PMID 23736855]
- stac3 has protein binding; input cacna1sb [physical interaction: PMID 23736855]
- stac3 has protein binding; input ryr1b [physical interaction: PMID 23736855]